PRT1-RGP1 complex
Homo sapiens, CORUM

Functions: regulation of translation
Purification: coimmunoprecipitation
Reference: PMID 9694884

Subunits (2):
- RGP1 (RGP1 partner of RAB6A GEF complex): RAB6A-GEF complex partner protein 2
- EIF3B (eukaryotic translation initiation factor 3 subunit B): Eukaryotic translation initiation factor 3 subunit B
